Curated chemical-gene interactions, Comparative Toxicogenomics Database (part 2 of 2)
Organism: Mus musculus

- [bisphenol A co-treated with Diethylhexyl Phthalate co-treated with Dibutyl Phthalate co-treated with butylbenzyl phthalate co-treated with diethyl phthalate co-treated with di-n-octyl phthalate co-treated with the compound co-treated with diisononyl phthalate] results in increased expression of LDLR mRNA (PMID 35739755)
- [bisphenol A co-treated with Diethylhexyl Phthalate co-treated with diethyl phthalate co-treated with diisononyl phthalate co-treated with di-n-octyl phthalate co-treated with Dibutyl Phthalate co-treated with butylbenzyl phthalate co-treated with the compound] results in increased secretion of LHB protein (PMID 37364641)
- [bisphenol A co-treated with Diethylhexyl Phthalate co-treated with Dibutyl Phthalate co-treated with butylbenzyl phthalate co-treated with diethyl phthalate co-treated with di-n-octyl phthalate co-treated with the compound co-treated with diisononyl phthalate] results in increased expression of LSS mRNA (PMID 35739755)
- [bisphenol A co-treated with Diethylhexyl Phthalate co-treated with Dibutyl Phthalate co-treated with butylbenzyl phthalate co-treated with diethyl phthalate co-treated with di-n-octyl phthalate co-treated with the compound co-treated with diisononyl phthalate] results in increased expression of MAPK1 protein (PMID 35739755)
- [bisphenol A co-treated with Diethylhexyl Phthalate co-treated with diethyl phthalate co-treated with diisononyl phthalate co-treated with di-n-octyl phthalate co-treated with Dibutyl Phthalate co-treated with butylbenzyl phthalate co-treated with the compound] results in increased phosphorylation of MAPK1 protein (PMID 37364641)
- [bisphenol A co-treated with Diethylhexyl Phthalate co-treated with diethyl phthalate co-treated with diisononyl phthalate co-treated with di-n-octyl phthalate co-treated with Dibutyl Phthalate co-treated with butylbenzyl phthalate co-treated with the compound] results in increased expression of MAPK14 protein (PMID 37364641)
- [bisphenol A co-treated with Diethylhexyl Phthalate co-treated with Dibutyl Phthalate co-treated with butylbenzyl phthalate co-treated with diethyl phthalate co-treated with di-n-octyl phthalate co-treated with the compound co-treated with diisononyl phthalate] results in increased expression of MAPK3 protein (PMID 35739755)
- [bisphenol A co-treated with Diethylhexyl Phthalate co-treated with diethyl phthalate co-treated with diisononyl phthalate co-treated with di-n-octyl phthalate co-treated with Dibutyl Phthalate co-treated with butylbenzyl phthalate co-treated with the compound] results in increased phosphorylation of MAPK3 protein (PMID 37364641)
- [diethyl phthalate co-treated with Dibutyl Phthalate co-treated with butylbenzyl phthalate co-treated with the compound co-treated with bis(2-propylheptyl)phthalate co-treated with bisphenol A co-treated with 3,5,6-trichloro-2-pyridinol co-treated with 3-phenoxybenzoic acid co-treated with Dichlorodiphenyl Dichloroethylene] results in decreased expression of MC2R mRNA (PMID 32518293)
- [bisphenol A co-treated with Diethylhexyl Phthalate co-treated with Dibutyl Phthalate co-treated with butylbenzyl phthalate co-treated with diethyl phthalate co-treated with di-n-octyl phthalate co-treated with the compound co-treated with diisononyl phthalate] results in increased expression of MVD mRNA (PMID 35739755)
- [bisphenol A co-treated with Diethylhexyl Phthalate co-treated with Dibutyl Phthalate co-treated with butylbenzyl phthalate co-treated with diethyl phthalate co-treated with di-n-octyl phthalate co-treated with the compound co-treated with diisononyl phthalate] results in increased expression of NCF1 mRNA (PMID 35739755)
- [bisphenol A co-treated with Diethylhexyl Phthalate co-treated with diethyl phthalate co-treated with diisononyl phthalate co-treated with di-n-octyl phthalate co-treated with Dibutyl Phthalate co-treated with butylbenzyl phthalate co-treated with the compound] results in decreased expression of NFE2L2 mRNA (PMID 37364641)
- [Melatonin co-treated with the compound co-treated with Fluorescein-5-isothiocyanate] results in increased expression of NFE2L2 protein (PMID 27871981)
- the compound inhibits the reaction [Fluorescein-5-isothiocyanate results in increased expression of NQO1 protein] (PMID 27871981)
- Melatonin inhibits the reaction [the compound inhibits the reaction [Fluorescein-5-isothiocyanate results in increased expression of NQO1 protein]] (PMID 27871981)
- the compound binds to and results in increased activity of NR1I2 protein (PMID 33049310)
- [diethyl phthalate co-treated with Dibutyl Phthalate co-treated with butylbenzyl phthalate co-treated with the compound co-treated with bis(2-propylheptyl)phthalate co-treated with bisphenol A co-treated with 3,5,6-trichloro-2-pyridinol co-treated with 3-phenoxybenzoic acid co-treated with Dichlorodiphenyl Dichloroethylene] affects the expression of NR3C1 mRNA (PMID 32518293)
- [diethyl phthalate co-treated with Dibutyl Phthalate co-treated with butylbenzyl phthalate co-treated with the compound co-treated with bis(2-propylheptyl)phthalate co-treated with bisphenol A co-treated with 3,5,6-trichloro-2-pyridinol co-treated with 3-phenoxybenzoic acid co-treated with Dichlorodiphenyl Dichloroethylene] results in decreased expression of NR3C2 mRNA (PMID 32518293)
- [bisphenol A co-treated with Diethylhexyl Phthalate co-treated with diethyl phthalate co-treated with diisononyl phthalate co-treated with di-n-octyl phthalate co-treated with Dibutyl Phthalate co-treated with butylbenzyl phthalate co-treated with the compound] results in decreased expression of OCLN protein (PMID 37364641)
- [diethyl phthalate co-treated with Dibutyl Phthalate co-treated with butylbenzyl phthalate co-treated with the compound co-treated with bis(2-propylheptyl)phthalate co-treated with bisphenol A co-treated with 3,5,6-trichloro-2-pyridinol co-treated with 3-phenoxybenzoic acid co-treated with Dichlorodiphenyl Dichloroethylene] results in increased expression of OXT mRNA (PMID 32518293)
- [diethyl phthalate co-treated with Dibutyl Phthalate co-treated with butylbenzyl phthalate co-treated with the compound co-treated with bis(2-propylheptyl)phthalate co-treated with bisphenol A co-treated with 3,5,6-trichloro-2-pyridinol co-treated with 3-phenoxybenzoic acid co-treated with Dichlorodiphenyl Dichloroethylene] results in increased expression of OXTR mRNA (PMID 32518293)
- [bisphenol A co-treated with Diethylhexyl Phthalate co-treated with Dibutyl Phthalate co-treated with butylbenzyl phthalate co-treated with diethyl phthalate co-treated with di-n-octyl phthalate co-treated with the compound co-treated with diisononyl phthalate] results in increased expression of PCK1 mRNA (PMID 35739755)
- [bisphenol A co-treated with Diethylhexyl Phthalate co-treated with diethyl phthalate co-treated with diisononyl phthalate co-treated with di-n-octyl phthalate co-treated with Dibutyl Phthalate co-treated with butylbenzyl phthalate co-treated with the compound] results in decreased expression of PDK3 mRNA (PMID 37364641)
- [bisphenol A co-treated with Diethylhexyl Phthalate co-treated with diethyl phthalate co-treated with diisononyl phthalate co-treated with di-n-octyl phthalate co-treated with Dibutyl Phthalate co-treated with butylbenzyl phthalate co-treated with the compound] results in decreased expression of PDK4 mRNA (PMID 37364641)
- [bisphenol A co-treated with Diethylhexyl Phthalate co-treated with diethyl phthalate co-treated with diisononyl phthalate co-treated with di-n-octyl phthalate co-treated with Dibutyl Phthalate co-treated with butylbenzyl phthalate co-treated with the compound] results in decreased expression of PFKP mRNA (PMID 37364641)
- [bisphenol A co-treated with Diethylhexyl Phthalate co-treated with diethyl phthalate co-treated with diisononyl phthalate co-treated with di-n-octyl phthalate co-treated with Dibutyl Phthalate co-treated with butylbenzyl phthalate co-treated with the compound] results in decreased expression of PGAM1 mRNA (PMID 37364641)
- [bisphenol A co-treated with Diethylhexyl Phthalate co-treated with Dibutyl Phthalate co-treated with butylbenzyl phthalate co-treated with diethyl phthalate co-treated with di-n-octyl phthalate co-treated with the compound co-treated with diisononyl phthalate] results in increased expression of PIK3R1 protein (PMID 35739755)
- [bisphenol A co-treated with Diethylhexyl Phthalate co-treated with diethyl phthalate co-treated with diisononyl phthalate co-treated with di-n-octyl phthalate co-treated with Dibutyl Phthalate co-treated with butylbenzyl phthalate co-treated with the compound] results in increased expression of PIK3R1 protein (PMID 37364641)
- [bisphenol A co-treated with Diethylhexyl Phthalate co-treated with diethyl phthalate co-treated with diisononyl phthalate co-treated with di-n-octyl phthalate co-treated with Dibutyl Phthalate co-treated with butylbenzyl phthalate co-treated with the compound] results in decreased expression of PTK2 protein (PMID 37364641)
- [the compound co-treated with Fluorescein-5-isothiocyanate] results in increased phosphorylation of RELA protein (PMID 27871981)
- Melatonin inhibits the reaction [[the compound co-treated with Fluorescein-5-isothiocyanate] results in increased phosphorylation of RELA protein] (PMID 27871981)
- [bisphenol A co-treated with Diethylhexyl Phthalate co-treated with Dibutyl Phthalate co-treated with butylbenzyl phthalate co-treated with diethyl phthalate co-treated with di-n-octyl phthalate co-treated with the compound co-treated with diisononyl phthalate] results in increased expression of SCD1 mRNA (PMID 35739755)
- [bisphenol A co-treated with Diethylhexyl Phthalate co-treated with diethyl phthalate co-treated with diisononyl phthalate co-treated with di-n-octyl phthalate co-treated with Dibutyl Phthalate co-treated with butylbenzyl phthalate co-treated with the compound] results in decreased expression of SLC1A5 mRNA (PMID 37364641)
- [bisphenol A co-treated with Diethylhexyl Phthalate co-treated with diethyl phthalate co-treated with diisononyl phthalate co-treated with di-n-octyl phthalate co-treated with Dibutyl Phthalate co-treated with butylbenzyl phthalate co-treated with the compound] results in decreased expression of SLC2A1 mRNA (PMID 37364641)
- [bisphenol A co-treated with Diethylhexyl Phthalate co-treated with Dibutyl Phthalate co-treated with butylbenzyl phthalate co-treated with diethyl phthalate co-treated with di-n-octyl phthalate co-treated with the compound co-treated with diisononyl phthalate] results in increased expression of SLC2A2 mRNA (PMID 35739755)
- [bisphenol A co-treated with Diethylhexyl Phthalate co-treated with diethyl phthalate co-treated with diisononyl phthalate co-treated with di-n-octyl phthalate co-treated with Dibutyl Phthalate co-treated with butylbenzyl phthalate co-treated with the compound] results in decreased expression of SLC2A3 protein (PMID 37364641)
- [bisphenol A co-treated with Diethylhexyl Phthalate co-treated with Dibutyl Phthalate co-treated with butylbenzyl phthalate co-treated with diethyl phthalate co-treated with di-n-octyl phthalate co-treated with the compound co-treated with diisononyl phthalate] results in increased expression of SQLE mRNA (PMID 35739755)
- the compound promotes the reaction [Fluorescein-5-isothiocyanate results in increased phosphorylation of STAT3 protein] (PMID 27871981)
- Melatonin inhibits the reaction [the compound promotes the reaction [Fluorescein-5-isothiocyanate results in increased phosphorylation of STAT3 protein]] (PMID 27871981)
- the compound promotes the reaction [Fluorescein-5-isothiocyanate results in increased phosphorylation of STAT5 protein] (PMID 27871981)
- Melatonin inhibits the reaction [the compound promotes the reaction [Fluorescein-5-isothiocyanate results in increased phosphorylation of STAT5 protein]] (PMID 27871981)
- the compound promotes the reaction [Fluorescein-5-isothiocyanate results in increased phosphorylation of STAT6 protein] (PMID 27871981)
- Melatonin inhibits the reaction [the compound promotes the reaction [Fluorescein-5-isothiocyanate results in increased phosphorylation of STAT6 protein]] (PMID 27871981)
- [bisphenol A co-treated with Diethylhexyl Phthalate co-treated with Dibutyl Phthalate co-treated with butylbenzyl phthalate co-treated with diethyl phthalate co-treated with di-n-octyl phthalate co-treated with the compound co-treated with diisononyl phthalate] results in decreased expression of TGFB1 mRNA (PMID 35739755)
- [bisphenol A co-treated with Diethylhexyl Phthalate co-treated with diethyl phthalate co-treated with diisononyl phthalate co-treated with di-n-octyl phthalate co-treated with Dibutyl Phthalate co-treated with butylbenzyl phthalate co-treated with the compound] results in decreased expression of TJP1 protein (PMID 37364641)
- [bisphenol A co-treated with Diethylhexyl Phthalate co-treated with Dibutyl Phthalate co-treated with butylbenzyl phthalate co-treated with diethyl phthalate co-treated with di-n-octyl phthalate co-treated with the compound co-treated with diisononyl phthalate] results in increased expression of TNF mRNA (PMID 35739755)
- [bisphenol A co-treated with Diethylhexyl Phthalate co-treated with Dibutyl Phthalate co-treated with butylbenzyl phthalate co-treated with diethyl phthalate co-treated with di-n-octyl phthalate co-treated with the compound co-treated with diisononyl phthalate] results in increased expression of TNF protein (PMID 35739755)
- [bisphenol A co-treated with Diethylhexyl Phthalate co-treated with diethyl phthalate co-treated with diisononyl phthalate co-treated with di-n-octyl phthalate co-treated with Dibutyl Phthalate co-treated with butylbenzyl phthalate co-treated with the compound] results in increased expression of TNF protein (PMID 37364641)
- [bisphenol A co-treated with Diethylhexyl Phthalate co-treated with Dibutyl Phthalate co-treated with butylbenzyl phthalate co-treated with diethyl phthalate co-treated with di-n-octyl phthalate co-treated with the compound co-treated with diisononyl phthalate] results in increased expression of and results in increased phosphorylation of TP53 protein (PMID 35739755)
- [bisphenol A co-treated with Diethylhexyl Phthalate co-treated with Dibutyl Phthalate co-treated with butylbenzyl phthalate co-treated with diethyl phthalate co-treated with di-n-octyl phthalate co-treated with the compound co-treated with diisononyl phthalate] results in increased expression of TP53 mRNA (PMID 35739755)
- the compound promotes the reaction [Fluorescein-5-isothiocyanate results in increased expression of TSLP protein] (PMID 27871981)
- Melatonin inhibits the reaction [the compound promotes the reaction [Fluorescein-5-isothiocyanate results in increased expression of TSLP protein]] (PMID 27871981)

Effects on cell and tissue processes:
- [bisphenol A co-treated with Diethylhexyl Phthalate co-treated with Dibutyl Phthalate co-treated with butylbenzyl phthalate co-treated with diethyl phthalate co-treated with di-n-octyl phthalate co-treated with the compound co-treated with diisononyl phthalate] results in decreased cholesterol homeostasis, in Liver (PMID 35739755)
- the compound promotes the reaction [Fluorescein-5-isothiocyanate results in decreased glutathione biosynthetic process], in Ear, Skin (PMID 27871981)
- the compound results in decreased glutathione biosynthetic process, in Ear, Skin (PMID 27871981)
- Melatonin inhibits the reaction [the compound promotes the reaction [Fluorescein-5-isothiocyanate results in decreased glutathione biosynthetic process]], in Ear, Skin (PMID 27871981)
- the compound promotes the reaction [Fluorescein-5-isothiocyanate results in increased hypersensitivity], in Ear, Skin (PMID 27871981)
- Melatonin inhibits the reaction [the compound promotes the reaction [Fluorescein-5-isothiocyanate results in increased hypersensitivity]], in Ear, Skin (PMID 27871981)
- the compound promotes the reaction [Fluorescein-5-isothiocyanate results in increased leukocyte migration involved in inflammatory response], in Ear, Skin (PMID 27871981)
- Melatonin inhibits the reaction [the compound promotes the reaction [Fluorescein-5-isothiocyanate results in increased leukocyte migration involved in inflammatory response]], in Ear, Skin (PMID 27871981)
- [bisphenol A co-treated with Diethylhexyl Phthalate co-treated with Dibutyl Phthalate co-treated with butylbenzyl phthalate co-treated with diethyl phthalate co-treated with di-n-octyl phthalate co-treated with the compound co-treated with diisononyl phthalate] results in increased lipid import into cell, in Liver (PMID 35739755)
- the compound promotes the reaction [Fluorescein-5-isothiocyanate results in increased mast cell degranulation], in Ear, Skin (PMID 27871981)
- [bisphenol A co-treated with Diethylhexyl Phthalate co-treated with Dibutyl Phthalate co-treated with butylbenzyl phthalate co-treated with diethyl phthalate co-treated with di-n-octyl phthalate co-treated with the compound co-treated with diisononyl phthalate] results in increased negative regulation of cell population proliferation, in Liver, Hepatocytes (PMID 35739755)
- [bisphenol A co-treated with Diethylhexyl Phthalate co-treated with Dibutyl Phthalate co-treated with butylbenzyl phthalate co-treated with diethyl phthalate co-treated with di-n-octyl phthalate co-treated with the compound co-treated with diisononyl phthalate] results in increased positive regulation of apoptotic process, in Liver (PMID 35739755)
- [bisphenol A co-treated with Diethylhexyl Phthalate co-treated with diethyl phthalate co-treated with diisononyl phthalate co-treated with di-n-octyl phthalate co-treated with Dibutyl Phthalate co-treated with butylbenzyl phthalate co-treated with the compound] results in increased positive regulation of apoptotic process, in Testis (PMID 37364641)
- [bisphenol A co-treated with Diethylhexyl Phthalate co-treated with Dibutyl Phthalate co-treated with butylbenzyl phthalate co-treated with diethyl phthalate co-treated with di-n-octyl phthalate co-treated with the compound co-treated with diisononyl phthalate] results in increased positive regulation of connective tissue replacement involved in inflammatory response wound healing, in Liver (PMID 35739755)
- [bisphenol A co-treated with Diethylhexyl Phthalate co-treated with diethyl phthalate co-treated with diisononyl phthalate co-treated with di-n-octyl phthalate co-treated with Dibutyl Phthalate co-treated with butylbenzyl phthalate co-treated with the compound] results in increased positive regulation of estradiol secretion, in Blood, Serum (PMID 37364641)
- [bisphenol A co-treated with Diethylhexyl Phthalate co-treated with diethyl phthalate co-treated with diisononyl phthalate co-treated with di-n-octyl phthalate co-treated with Dibutyl Phthalate co-treated with butylbenzyl phthalate co-treated with the compound] results in increased positive regulation of follicle-stimulating hormone secretion, in Blood, Serum (PMID 37364641)
- the compound results in increased positive regulation of lipid storage, in 3T3-L1 Cells (PMID 29410257)
- [diethyl phthalate co-treated with Dibutyl Phthalate co-treated with butylbenzyl phthalate co-treated with the compound co-treated with bis(2-propylheptyl)phthalate co-treated with bisphenol A co-treated with 3,5,6-trichloro-2-pyridinol co-treated with 3-phenoxybenzoic acid co-treated with Dichlorodiphenyl Dichloroethylene] results in increased positive regulation of locomotion involved in locomotory behavior (PMID 32518293)
- [diethyl phthalate co-treated with Dibutyl Phthalate co-treated with butylbenzyl phthalate co-treated with the compound co-treated with bis(2-propylheptyl)phthalate co-treated with bisphenol A co-treated with 3,5,6-trichloro-2-pyridinol co-treated with 3-phenoxybenzoic acid co-treated with Dichlorodiphenyl Dichloroethylene] results in increased positive regulation of organ growth, in Adrenal Glands (PMID 32518293)
- [bisphenol A co-treated with Diethylhexyl Phthalate co-treated with Dibutyl Phthalate co-treated with butylbenzyl phthalate co-treated with diethyl phthalate co-treated with di-n-octyl phthalate co-treated with the compound co-treated with diisononyl phthalate] results in increased positive regulation of response to oxidative stress, in Liver (PMID 35739755)
- [bisphenol A co-treated with Diethylhexyl Phthalate co-treated with diethyl phthalate co-treated with diisononyl phthalate co-treated with di-n-octyl phthalate co-treated with Dibutyl Phthalate co-treated with butylbenzyl phthalate co-treated with the compound] results in increased positive regulation of testosterone secretion, in Blood, Serum (PMID 37364641)
- the compound promotes the reaction [Fluorescein-5-isothiocyanate results in increased reactive oxygen species biosynthetic process], in Ear, Skin (PMID 27871981)
- the compound results in increased reactive oxygen species biosynthetic process, in Ear, Skin (PMID 27871981)
- Melatonin inhibits the reaction [the compound promotes the reaction [Fluorescein-5-isothiocyanate results in increased reactive oxygen species biosynthetic process]], in Ear, Skin (PMID 27871981)
- [bisphenol A co-treated with Diethylhexyl Phthalate co-treated with Dibutyl Phthalate co-treated with butylbenzyl phthalate co-treated with diethyl phthalate co-treated with di-n-octyl phthalate co-treated with the compound co-treated with diisononyl phthalate] affects regulation of glucose metabolic process, in Blood, Serum (PMID 35739755)
- [bisphenol A co-treated with Diethylhexyl Phthalate co-treated with diethyl phthalate co-treated with diisononyl phthalate co-treated with di-n-octyl phthalate co-treated with Dibutyl Phthalate co-treated with butylbenzyl phthalate co-treated with the compound] affects regulation of glucose metabolic process, in Blood, Serum (PMID 37364641)
- [bisphenol A co-treated with Diethylhexyl Phthalate co-treated with diethyl phthalate co-treated with diisononyl phthalate co-treated with di-n-octyl phthalate co-treated with Dibutyl Phthalate co-treated with butylbenzyl phthalate co-treated with the compound] affects seminiferous tubule development, in Testis, Seminiferous Tubules (PMID 37364641)
- [diethyl phthalate co-treated with Dibutyl Phthalate co-treated with butylbenzyl phthalate co-treated with the compound co-treated with bis(2-propylheptyl)phthalate co-treated with bisphenol A co-treated with 3,5,6-trichloro-2-pyridinol co-treated with 3-phenoxybenzoic acid co-treated with Dichlorodiphenyl Dichloroethylene] results in decreased social behavior (PMID 32518293)
- [bisphenol A co-treated with Diethylhexyl Phthalate co-treated with diethyl phthalate co-treated with diisononyl phthalate co-treated with di-n-octyl phthalate co-treated with Dibutyl Phthalate co-treated with butylbenzyl phthalate co-treated with the compound] results in decreased spermatogenesis, in Testis, Spermatozoa (PMID 37364641)
- [diethyl phthalate co-treated with Dibutyl Phthalate co-treated with butylbenzyl phthalate co-treated with the compound co-treated with bis(2-propylheptyl)phthalate co-treated with bisphenol A co-treated with 3,5,6-trichloro-2-pyridinol co-treated with 3-phenoxybenzoic acid co-treated with Dichlorodiphenyl Dichloroethylene] affects swimming behavior (PMID 32518293)
- [bisphenol A co-treated with Diethylhexyl Phthalate co-treated with Dibutyl Phthalate co-treated with butylbenzyl phthalate co-treated with diethyl phthalate co-treated with di-n-octyl phthalate co-treated with the compound co-treated with diisononyl phthalate] results in decreased triglyceride homeostasis, in Liver (PMID 35739755)

Compound: diisodecyl phthalate (MeSH C042080)
